Organism: Homo sapiens
Location: Cell membrane; Single-pass type I membrane protein; Single-pass type I membrane protein; Cell projection; Cell projection; lamellipodium membrane; filopodium membrane; Single- pass type I membrane protein
General function: Involved in receptor activity
Specific function: Plays a role in cell attachment and migration. Interacts with extracellular matrix proteins and with the actin cytoskeleton. Mediates adhesion of cells to type 1 collagen and gelatin, reorganization of the actin cytoskeleton and promotes cell spreading. Plays a role in the angiogenic response of cultured umbilical vein endothelial cells
Domains: VWA (PF00092), Ant_C (PF05586), Anth_Ig (PF05587)

Associated metabolites
Calcium

Gene Ontology
Component: membrane part; cell part; integral to membrane; intrinsic to membrane
Function: signal transducer activity; receptor activity; molecular transducer activity

References
PMID 19349973, PMID 14702039, PMID 15815621, PMID 15489334, PMID 17081983, PMID 18083107, PMID 14759258, PMID 18931684, PMID 10947988, PMID 11700562, PMID 12700348, PMID 15777794, PMID 16762926

Protein: Anthrax toxin receptor 1 (gene ANTXR1, UniProt Q9H6X2, HMDBP02645, locus 2p13.1); also called Tumor endothelial marker 8